Organism: Bifidobacterium longum NCC2705
EC: 4.3.3.6, 3.5.1.2
Specific function: Catalyzes the hydrolysis of glutamine to glutamate and ammonia as part of the biosynthesis of pyridoxal 5'-phosphate. The resulting ammonia molecule is channeled to the active site of PdxS.
Domains: SNO (PF01174)

## Pathways
Biosynthesis of cofactors (map01240); pyridoxal 5'-phosphate biosynthesis; Vitamin B6 metabolism (map00750)

## Gene Ontology
Biological process: glutamine catabolic process; pyridoxal phosphate biosynthetic process
Molecular function: pyridoxal 5'-phosphate synthase (glutamine hydrolysing) activity; glutaminase activity

## References
PMID 12381787

Protein: Pyridoxal 5'-phosphate synthase subunit PdxT (gene PDXT, UniProt Q8G575, HMDBP13072); also called Pdx2, Pyridoxal 5'-phosphate synthase glutaminase subunit